Organism: Arabidopsis thaliana
Source: AraCyc 15.0

Reactions in order:
1. (-)-epigallocatechin + 2 NADP+ => delphinidin + 2 NADPH + 3 H+ (EC 1.3.1.77)
   enzyme: anthocyanidin reductase, encoded by AT1G61720.1; evidence: experimental, PMID 12532018. Note: Arabidopsis leaves constitutively expressing high levels of AtBAN contained 12.9 to 44.3 microgram cyanidin equivalents of CTs per g of fresh weight.
2. (-)-epiafzelechin + 2 NADP+ => 3 H+ + pelargonidin + 2 NADPH (EC 1.3.1.77)
   enzyme: pelargonidin reductase, encoded by AT1G61720.1; Km pelargonidin 52.8 µM; evidence: experimental, PMID 12532018. Note: Arabidopsis leaves constitutively expressing high levels of AtBAN contained 12.9 to 44.3 microgram cyanidin equivalents of CTs per g of fresh weight.
3. (-)-epicatechin + 2 NADP+ => cyanidin + 2 NADPH + 3 H+ (EC 1.3.1.77)
   enzyme: anthocyanidin reductase, encoded by AT1G61720.1; evidence: experimental, PMID 12532018. Note: Arabidopsis leaves constitutively expressing high levels of AtBAN contained 12.9 to 44.3 microgram cyanidin equivalents of CTs per g of fresh weight.

Genes (1): BAN

This is the pathway 2,3-cis-flavanols biosynthesis

Identifier: PWY-6035
Synonyms: 2,3-cis-flavan-3-ols biosynthesis
Pathway class: Flavonol Biosynthesis; Metabolic Clusters
Linked pathways: pelargonidin -> anthocyanin biosynthesis; cyanidin -> anthocyanin biosynthesis
Evidence: experimental
References: PMID 12532018

Summary:
Flavonoids are highly diverse class of plant plant polyphenols (with about 9000 compounds have been identified so far [PMID 16137727] that impart much of the color and flavor of fruits and vegetables. They exhibit a wide range of biological functions in higher plants such as UV protection, flower coloration, and antimicrobial a activity [PMID 11130659]. They also exhibit antioxidant and anticancer properties [PMID 12224601] [PMID 18645020].

The flavan-3-ol also referred to as flavanols represent a classs of flavonoids. They are the building blocks of condensed tannins. They exhibit numerous potentially benefical medicinal properties. They show antioxidant and free radical scavenging [PMID 14733505], anticarcinogenic [PMID 11448533] and cardioprotective properties. It has recently been shown that epicatechin present in dark chocolate has potential to promote cardiovascular health in humans 

Flavan-3-ols exist in two sterioisofoms namely 2,3-trans-flavan-3-ols and 2,3-cis-flavan-3-ols. Anthocyanidin reductase converts anthocyanidins to their corresponding 2,3-cis-flavan-3-ols.
